Targeting HGF/c-MET pathway in digestive system cancers by microRNAs
HGF/c-MET: A Promising Therapeutic Target in the Digestive System Cancers. Hongli Zhang, et al. Int J Mol Sci. 2018 Nov;19(11):3295. PMC6274736, Figure 2

Targeting HGF/c-MET pathway in digestive system cancers by microRNAs. (A) targeting HGF/c-MET in HCC by miRNAs; (B) miRNAs-HGF/c-MET axis in gastric cancer; (C) miRNAs-HGF/c-MET axis in CRC; (D) miRNAs-HGF/c-MET axis and pancreatic cancer. Abbreviations: EMT, epithelial–mesenchymal transition; ACS, adenoma–carcinoma sequence. directly target; induction.

Possible Homo sapiens genes, matched automatically to the figure's text: HGF, MMP2, VEGFA, STAT3, MTOR, ETS1
